CASP10: innate immunity interactions
Curated in InnateDB. Organism: Homo sapiens.

- CASP10 interacts with RIOK3 (physical association). pull down, epithelial cell, embryonic kidney cell line, PMID 21988832; coimmunoprecipitation, epithelial cell, embryonic kidney cell line, PMID 21988832; affinity chromatography technology, PMID 21988832
- CASP10 physically interacts with FADD (physical interaction). pull down, PMID 9045686; two hybrid, PMID 16585540; fluorescent resonance energy transfer, PMID 11717445; pull down, PMID 9228018; two hybrid, PMID 15069192; pull down, PMID 20829884
- Cleavage reaction involving CASP10 and CASP10 (protein cleavage; CASP10 as enzyme, CASP10 as enzyme target). protease assay, PMID 8755496
- Cleavage reaction involving CASP10 and Casp14 (protein cleavage; CASP10 as enzyme, Casp14 as enzyme target). protease assay, PMID 9823333
- Cleavage reaction involving CASP10 and TRAF1 (cleavage). cleavage reaction, PMID 11098060
- Cleavage reaction involving CASP3 and CASP10 (protein cleavage; CASP10 as enzyme, CASP3 as enzyme target). protease assay, PMID 8755496
- Cleavage reaction involving GZMB and CASP10 (protein cleavage; GZMB as enzyme, CASP10 as enzyme target). protease assay, T cell, T-lymphocyte cell line, PMID 15569669; protease assay, PMID 8755496
- Complex of 4 interactors (physical association). anti bait coimmunoprecipitation, epithelial cell, lung cancer cell line, PMID 22421964
- Complex of 8 interactors (physical association). anti bait coimmunoprecipitation, epithelial cell, lung cancer cell line, PMID 22421964
- DEDD2 physically interacts with CASP10 (physical interaction). anti tag coimmunoprecipitation, kidney cell line, PMID 12527898
- IFT57 physically interacts with CASP10 (physical interaction). classical fluorescence spectroscopy, PMID 17898872
- MAP3K14 physically interacts with CASP10 (physical interaction). anti tag coimmunoprecipitation, kidney cell line, PMID 11002417
- RIPK1 physically interacts with CASP10 (physical interaction). anti tag coimmunoprecipitation, kidney cell line, PMID 11002417
- XIAP interacts with CASP10 (physical association). two hybrid, PMID 25416956